Reaction: L-Glutamine + Phenylacetyl-CoA <-> Coenzyme A + alpha-N-Phenylacetyl-L-glutamine (SABIO-RK)